Target: SCYL1
Organism: Homo sapiens
Identifier: Q96KG9
Protein name: N-terminal kinase-like protein

Regulation collected from pathway and interaction resources:
AKT1 (RAC-alpha serine/threonine-protein kinase) activates SCYL1 [PhosphoSite, SIGNOR, iPTMnet; PMID 24769208]
Signalling regulators without a cited paper, each inhibits SCYL1: CYLD, FHL2, SLC25A32 [KEGG]
Signalling regulators without a cited paper, each activates SCYL1: ERN1, ICOS, PLAAT4, PSMC3, RIGI, TNFRSF11A, TNFRSF1A, TNFRSF1B, TRADD [KEGG]
MITF (Microphthalmia-associated transcription factor) induces transcription of SCYL1 [TRRUST, DoRothEA confidence D; PMID 11425859]
USF1 (Upstream stimulatory factor 1) induces transcription of SCYL1 [TRRUST, DoRothEA confidence D; PMID 12663664]
USF2 (Upstream stimulatory factor 2) induces transcription of SCYL1 [TRRUST, DoRothEA confidence D; PMID 12663664]
Phosphorylation at Thr469 by AKT1 [PhosphoSite, SIGNOR; PMID 24769208]
Binding partners, no direction known: CREB1 [KEGG]; FOS [KEGG]; NFATC1 [KEGG]; POU2F3 [KEGG]; SEC31A [HINT, IntAct; PMID 32707033, 33961781, 35271311]

Intercellular roles and location: intracellular, receptor